MNXR200694: reaction in the MetaNetX namespace

Reaction: N-acetyl-alpha-D-galactosamine (MNXM1105934) [side 1] + an [HPr protein]-Npi-phospho-L-histidine (MNXM162243) [side 2] = N-acetyl-D-galactosamine 6-phosphate (MNXM1107574) [side 2] + an [HPr]-L-histidine (MNXM162244) [side 2]
Mass and charge balanced. Transport between compartments.
Compounds:
- N-acetyl-alpha-D-galactosamine (MNXM1105934; chebi:40356), C8H15NO6, charge 0, SMILES CC(=O)N[C@@H]1[C@@H](O)[C@@H](O)[C@@H](CO)O[C@@H]1O
- an [HPr protein]-Npi-phospho-L-histidine (MNXM162243; metacycM:Hpr-pi-phospho-L-histidines), C6H6N3O4P*2, charge -2, SMILES [*]N[C@@H](CC1=CN=CN1P(=O)([O-])[O-])C([*])=O
- N-acetyl-D-galactosamine 6-phosphate (MNXM1107574; chebi:71673), C8H14NO9P, charge -2, SMILES CC(=O)N[C@H]1C(O)O[C@H](COP(=O)([O-])[O-])[C@H](O)[C@@H]1O
- an [HPr]-L-histidine (MNXM162244; metacycM:Hpr-Histidine), C6H7N3O*2, charge 0, SMILES [*]N[C@@H](CC1=CNC=N1)C([*])=O

The same reaction in each source database:
- MetaCyc TRANS-RXN-1560: N-acetyl-alpha-D-galactosamine [outside] + an [HPr protein]-Npi-phospho-L-histidine [inside] => N-acetyl-D-galactosamine 6-phosphate [inside] + an [HPr]-L-histidine [inside]
